RHEA:47028: [DsrC protein]-S-sulfo-L-cysteine/L-cysteine = [DsrC protein]-disulfide + sulfite + H(+)

Participants:
- [DsrC protein]-S-sulfo-L-cysteine/L-cysteine: GENERIC:11725; reactive part L-cysteine residue (CHEBI:29950); reactive part S-sulfo-L-cysteine residue (CHEBI:87169)
- [DsrC protein]-disulfide: GENERIC:11722; reactive part L-cystine residue (CHEBI:50058)
- sulfite: CHEBI:17359; formula O3S, charge -2; SMILES O=S([O-])[O-]
- H(+) [hydron]: CHEBI:15378; formula H, charge 1; SMILES [H+]
Reaction SMILES (left to right): *N[C@@H](CS)C(*)=O.*N[C@@H](CSS(=O)(=O)[O-])C(*)=O>>*N[C@@H](CSSC[C@H](N*)C(*)=O)C(*)=O.O=S([O-])[O-].[H+]
Status: approved, chemically balanced.
Comment: RHEA:47028 part of RHEA:47020.

Literature: PMID:18829451, PMID:24662917, PMID:9695921, PMID:7338517
